2,4-thiazolidinedione
Mus musculus, Comparative Toxicogenomics Database, MeSH C089946

Effects on cell and tissue processes:
- 2,4-thiazolidinedione results in increased adipose tissue development, in Bone Marrow, Stromal Cells, Cell Line (PMID 9564879)
